Kinetic measurements of one enzymatic reaction
Homo sapiens: phospholipase A2 (EC 3.1.1.4), PLA2G2A (P14555). Source: Inhibition of highly purified mammalian phospholipases A2 by non-steroidal anti-inflammatory agents. Modulation by calcium ions (PMID 7378071).
  forward direction; tissue platelet; inhibited by Indomethacin; cofactor Ca2+
Oryctolagus cuniculus: phospholipase A2 (EC 3.1.1.4), PLA2G2A (P14422). Source: Inhibition of highly purified mammalian phospholipases A2 by non-steroidal anti-inflammatory agents. Modulation by calcium ions (PMID 7378071).
  forward direction; tissue alveolar macrophage; inhibited by Indomethacin; cofactor Ca2+
  forward direction; tissue peritoneal polymorphonuclear leukocyte; inhibited by Indomethacin; cofactor Ca2+
  forward direction; tissue peritoneal polymorphonuclear leukocyte; inhibited by Meclofenamate sodium; cofactor Ca2+

Reaction: H2O + 1-Acyl-2-oleoyl-sn-glycero-3-phospholipid <-> H+ + Oleate + 1-Acyl-sn-glycero-3-phospholipid (SABIO-RK)